Pathway figure: The TGFB signaling pathway and how a dominant negative TGFB type II receptor lacks the cytoplasmic domain necessary for TGFB signaling
Paper: Constitutive Expression of a Dominant Negative TGF-β Type II Receptor in the Posterior Left Atrium Leads to Beneficial Remodeling of Atrial Fibrillation Substrate. Aaron Kunamalla, et al. Circ Res. ;119(1):69-82. PMC4920729, F1
Automatic matches of the figure's words to Homo sapiens gene names (unchecked): TGFB1, NRAS, SMAD9, MAPK1, HRAS, SMAD6, KRAS, MAPK3, SMAD5, MAPK6, SMAD2, SMAD7, SMAD1, SMAD3, SMAD4

Caption: Schematic of the TGF-β signaling pathway and how a dominant negative TGF-β type II receptor lacks the cytoplasmic domain necessary for TGF-β signaling.
